ADP-ribosylation factor-like protein 8
KEGG ortholog K07955
Symbol: ARL8

Pathways:
  Lysosome (map04142)
  Salmonella infection (map05132)

Functional classification:
  KEGG Orthology (KO) > Brite Hierarchies > Protein families: genetic information processing > Membrane trafficking
  KEGG Orthology (KO) > Brite Hierarchies > Protein families: signaling and cellular processes > GTP-binding proteins
  Membrane trafficking > Endosome - Lysosome transport > Arf GTPases and associated proteins > Arf GTPases
  GTP-binding proteins > Small (monomeric) G-proteins > Arf/Sar Family > Arl8

Genes in model organisms:
  Homo sapiens (human): ARL8A, ARL8B
  Mus musculus (house mouse): Arl8b, Arl8a
  Drosophila melanogaster (fruit fly): Arl8
  Caenorhabditis elegans (nematode): arl-8
  Arabidopsis thaliana (thale cress): ARLA1B, ARLA1C, ARLA1A, ARLA1D
  Rattus norvegicus (rat): Arl8a, Arl8b
  Danio rerio (zebrafish): arl8ba, arl8bb, arl8a
  Oryza sativa japonica (Japanese rice): 4330631, 4331969

References:
  Okai T et al. Novel small GTPase subfamily capable of associating with tubulin is required for chromosome segregation. J Cell Sci 117:4705-15 (2004) doi:10.1242/jcs.01347
